# Spondylometaphyseal dysplasia, Sedaghatian type
KEGG disease H01825
Category: Congenital malformation

Sedaghatian type spondylometaphyseal dysplasia (SMDS) is a rare type of lethal congenital severe spondylometaphyseal dysplasia characterised by severe metaphyseal chondrodysplasia with mild limb shortening, platyspondyly, delayed epiphyseal ossification, irregular iliac crests, and pulmonary haemorrhage. Most of the patients had been reported to have a short life span, and died shortly after birth due to respiratory failure. Half of infants with SMDS are reported to have central nervous system (CNS) malformations consistent with abnormal neuronal migration, including agenesis of the corpus callosum, pronounced frontotemporal pachygyria, simplified gyral pattern, partial lissencephaly, and severe cerebellar hypoplasia. It has been reported that recessive truncating mutations in the GPX4 gene are the cause of SMDS.

Genes
  GPX4 (glutathione peroxidase 4)

Pathways
  Ferroptosis (hsa04216)

Networks
  Glutathione biosynthesis (nt06026)
  Ferroptosis (nt06525)

Parent group
  Spondylometaphyseal dysplasia

Classification
  Human diseases in ICD-11 classification > 20 Developmental anomalies > Multiple developmental anomalies or syndromes > LD24  Syndromes with skeletal anomalies as a major feature
  Pathway-based classification of diseases > Amino acid metabolism > nt06026  Glutathione biosynthesis
  Pathway-based classification of diseases > Cellular process > nt06525  Ferroptosis

Cross-references
  ICD-11: LD24.4
  MeSH: C535798
  OMIM: 250220

References
  Elcioglu N and Hall CM. Spondylometaphyseal dysplasia-Sedaghatian type. PMID:9556300
  Aygun C et al. Simplified gyral pattern with cerebellar hypoplasia in Sedaghatian type spondylometaphyseal dysplasia: a clinical report and review of the literature. Am J Med Genet A 158A:1400-5 (2012) doi:10.1002/ajmg.a.35306
  Smith AC et al. Mutations in the enzyme glutathione peroxidase 4 cause Sedaghatian-type spondylometaphyseal dysplasia. J Med Genet 51:470-4 (2014) PMID:24706940 [GPX4]
